fga (ZFIN:ZDB-GENE-031010-21)
Organism: Danio rerio
Type: Gene Ontology causal activity model

Annotated activities:
- fga acts causally upstream of or within blood coagulation [genetic interaction: PMID 30663848]
- fga acts causally upstream of or within blood coagulation, fibrin clot formation [mutant phenotype: PMID 30663848]